Protein: NFIL3 (nuclear factor, interleukin 3 regulated)
Species: Gallus gallus
Database: PhosphoSitePlus regulatory sites
Protein type: DNA-binding; Transcription factor
UniProt: Q90Z72

Modified sites with a known effect (1):
- S182 phosphorylation: CISVIKHsPQSSMSD | domain Vert_IL3-reg_TF | function: protein degradation | PMID 15182670
